Regulated entity: CYP24A1
Type: protein
Organism: Homo sapiens
Identifier: Q07973
Protein name: 1,25-dihydroxyvitamin D(3) 24-hydroxylase, mitochondrial

Curated causal relations that act on it:
PTH1R (Parathyroid hormone/parathyroid hormone-related peptide receptor) up-regulates the quantity of CYP24A1 (indirect).
  Evidence (PMID 28363951): These PTH actions are mainly mediated by Gsalpha signaling, which induces the expression of the gene encoding 25-hydroxyvitamin D 1alpha-hydroxylase (Cyp27b1) and destabilizes the transcript encoding vitamin D 24-hydroxylase (Cyp24a1)

VDR (Vitamin D3 receptor) represses the expression of CYP24A1 by transcriptional regulation (indirect).
  Evidence (PMID 9687155; Homo sapiens, kidney cell line): Repression of basal transcription of a 1,25-dihydroxyvitamin D3 (1,25-(OH)2D3) responsive 25-hydroxyvitamin D3-24-hydroxylase (CYP24) promoter construct as observed in kidney cells in the absence of ligand and this repression was dependent on a functional vitamin D response element (VDRE). Basal repression was also seen with a construct where a consensus DR-3-type VDRE was fused to the thymidine kinase promoter. Expression of a dominant negative vitamin D receptor (VDR) isoform that strongly bound to the VDRE motif in the CYP24 promoter ablated basal repression.